microRNA: hsa-miR-760
Species: Homo sapiens
Database: miRTarBase
Content: experimentally tested microRNA to target interactions; genes are those of the organism named

Repressed targets with strong evidence (5):
- ATXN1 (ataxin 1): Luciferase reporter assay, Western blotting, qRT-PCR; PMID 32763910
- CSNK2A1 (casein kinase 2 alpha 1): Immunoblot, Luciferase reporter assay, qRT-PCR, Western blot (site GAGAGGUAGGAGCAGAGCCA); PMID 23137536
- ETS1 (ETS proto-oncogene 1, transcription factor): Luciferase reporter assay, Western blotting, Immunoprecipitaion (IP), qRT-PCR; PMID 34184952
- H2AC7 (H2A clustered histone 7): Luciferase reporter assay, Microarray, Next Generation Sequencing (NGS), qRT-PCR, Western blot; PMID 24097871
- H3C4 (H3 clustered histone 4): Luciferase reporter assay, Microarray, Next Generation Sequencing (NGS), qRT-PCR, Western blot; PMID 24097871

Weak evidence from CLASH, PMID 23622248 (92):
SON, MT-ND3, SETD1A, LYRM2, BCORL1, GPI, DNTTIP1, FEM1A, MAGED1, URB1, PDCD6IP, WDR6, UBE3B, RPL29, ANKFY1, XRN2, LAMB1, RPS2, UNK, MCRIP2, H2AC13, WBP1L, RHOT2, RAB35, PRRC2A,
SGSM1, BAMBI, WDR46, VARS1, DROSHA, PBX2, DCAF7, PEF1, MT-ND1, ATP1B3, FKBP4, COASY, ARFGEF3, SYMPK, FDFT1, PBX3, MT-ND2, BAG6, LSM2, ATXN2L, GTF3C1, EIF2B5, MT-CO1, PHIP, RPL36A,
SRRM1, PAIP1, HSP90AA1, TLN1, NPTX1, PRXL2B, TUBA1C, PDXK, MINK1, FHIP1B, UBAP2L, PPIA, UBB, ST3GAL2, RTN3, HIPK2, RAB5B, NDFIP2, NCOA6, ACBD4, ZNF618, SDHA, DUSP7, FOXJ2, GUSB,
PTMA, ZNF703, TUBA1B, CORO1B, H2BC18, EMC10, EIF4EBP2, NT5DC2, HOXA13, CCAR2, KMT2D, UBTF, EPM2AIP1, HMGA2, NFATC2IP, TRRAP, PSMD3

Weak evidence from HITS-CLIP, PMID 19536157 (7):
- WNK2 (WNK lysine deficient protein kinase 2)
- UBL4A (ubiquitin like 4A)
- FAM193A (family with sequence similarity 193 member A)
- RPL34 (ribosomal protein L34)
- ATP5MF-PTCD1 (ATP5MF-PTCD1 readthrough)
- PTCD1 (pentatricopeptide repeat domain 1)
- KHNYN (KH and NYN domain containing)

Weak evidence from HITS-CLIP, PMID 21572407 (2):
ORAI2, RRP7A

Weak evidence from HITS-CLIP, PMID 23313552 (6):
PARD6B, UTP18, MICB, HNRNPA1L2, HNRNPA1, ANP32B

Weak evidence from HITS-CLIP, PMID 23824327 (12):
DNPEP, FBXL16, FBXL2, GBP6, HIP1, HM13, INMT, KPNA5, POLR3K, TRMT10B, ZNF398, ZNF429

Weak evidence from HITS-CLIP, PMID 27418678 (5):
- CERS4 (ceramide synthase 4)
- GARIN1A (golgi associated RAB2 interactor 1A)
- OSTM1 (osteoclastogenesis associated transmembrane protein 1)
- TRPS1 (transcriptional repressor GATA binding 1)
- ZNF502 (zinc finger protein 502)

Weak evidence from PAR-CLIP, PMID 20371350 (1):
- H1-6 (H1.6 linker histone, cluster member)

Weak evidence from PAR-CLIP, PMID 21572407 (2):
PUM1, H2BC21

Weak evidence from PAR-CLIP, PMID 22012620 (2):
- RIC8A (RIC8 guanine nucleotide exchange factor A)
- SLC8A1 (solute carrier family 8 member A1)

Weak evidence from PAR-CLIP, PMID 22100165 (2):
- AKAP12 (A-kinase anchoring protein 12)
- MMP15 (matrix metallopeptidase 15)

Weak evidence from PAR-CLIP, PMID 22291592 (2):
- PRLR (prolactin receptor)
- TECPR1 (tectonin beta-propeller repeat containing 1)

Weak evidence from PAR-CLIP, PMID 23446348 (31):
H3C10, H2AC1, H3C3, H2BC9, H3C12, H2AC8, H2AC19, H3C7, STEAP3, H3C13, H3C6, H2BC1, H2BC8, H1-2, H2BC7, H3C2, H2AC21, H2AC20, H2AC18, H1-4, GOLGA7, H2BC6, H3-4, H2AC12, H2BC13,
H2BC26, H2AC14, H2BC17, H1-5, H3C1, H2BC3

Weak evidence from PAR-CLIP, PMID 23592263 (11):
- ETV3 (ETS variant transcription factor 3)
- H3C14 (H3 clustered histone 14)
- C1QTNF6 (C1q and TNF related 6)
- CNNM4 (cyclin and CBS domain divalent metal cation transport mediator 4)
- FSCN1 (fascin actin-bundling protein 1)
- VAV3 (vav guanine nucleotide exchange factor 3)
- HYOU1 (hypoxia up-regulated 1)
- EIF5AL1 (eukaryotic translation initiation factor 5A like 1)
- CPSF7 (cleavage and polyadenylation specific factor 7)
- H3C15 (H3 clustered histone 15)
- SMOX (spermine oxidase)

Weak evidence from PAR-CLIP, PMID 24398324 (1):
- KIAA1191 (KIAA1191)

Weak evidence from PAR-CLIP, PMID 26701625 (11):
AURKA, CHERP, CTSA, GRB2, INAFM1, PCGF3, PPIP5K1, TOMM40L, TPPP, TRAPPC10, TRPV2

Weak evidence from PAR-CLIP, PMID 27292025 (4):
GDE1, ATP6V0E1, ARGFX, PMEPA1
